Ctcfl (MGI:MGI:3652571)
Organism: Mus musculus
Type: Gene Ontology causal activity model

Other statements:
- Ctcfl (located in cytoplasm (part of spermatocyte; part of testis)) [direct assay: PMID 12011441]